Organism: Pseudomonas aeruginosa PAO1
General function: transport
Specific function: transporter activity

Gene Ontology:
Function: transporter activity
Process: transport

Protein: hypothetical protein (PA4027)